Organism: Homo sapiens
Source: CORUM
Cell line: HEK293 cells
Purification: confocal microscopy
Reference: PMID 22615920

Subunits (2):
- LGR6 (leucine rich repeat containing G protein-coupled receptor 6): Leucine-rich repeat-containing G-protein coupled receptor 6
- RSPO2 (R-spondin 2): R-spondin-2

Complex: LGR6-RSPO2 complex
LGR6 (leucine-rich repeat containing, G protein-coupled receptor 6) is a member of the rhodopsin-like seven transmembrane domain receptor superfamily. LGR6 binds and responds to R-spondins 1-3 with high affinity to enhance Wnt/beta-catenin signaling through increased LRP6 phosphorylation. Similar to LGR4 and LGR5, LGR6 is not coupled to heterotrimeric G proteins or to beta-arrestin following R-spondin stimulation. Overexpression of wild-type LGR6 in HeLa cells leads to increased cell migration following co-treatment with R-spondin 1 and Wnt3a when compared to vector control cells or cells overexpressing the loss-of-function mutant. LGR6 is a high affinity receptor for R-spondins 1-3 and potentially functions as a tumor suppressor despite its positive effect on Wnt/beta-catenin signaling (PMID: 22615920).
Functions: G protein-coupled receptor signaling pathway; regulation of Wnt signaling pathway
Disease: LGR6 was found as one of the novel genes mutated in colon cancer through total exon sequencing and its promoter region is hypermethylated in 20-50% of colon cancer cases. Functional and expression analysis of three somatic mutations identified in colon cancer samples indicates that one mutant fails to bind and respond to R-spondin (loss-of-function), but the other two have no significant effect on receptor function (PMID: 22615920).
